iACB23LX: Novel high-quality model of A. baumannii ATCC 17978 (BioModels MODEL2309120001): Glycine, serine and threonine metabolism
Organism: Acinetobacter baumannii ATCC 17978
25 reactions and 32 genes.

1. Aspartate kinase (ASPK), EC 2.7.2.4
   L-Aspartate + ATP <-> 4-Phospho-L-aspartate + ADP  (cytosol)
   Genes: YP_001084174.1

2. Aspartate-semialdehyde dehydrogenase (ASAD), EC 1.2.1.11
   L-Aspartate 4-semialdehyde + Nicotinamide adenine dinucleotide phosphate + Phosphate <-> 4-Phospho-L-aspartate + H+ + Nicotinamide adenine dinucleotide phosphate - reduced  (cytosol)
   Genes: YP_001083484.1

3. Betaine-aldehyde dehydrogenase (BETALDHx), EC 1.2.1.8
   Betaine aldehyde + H2O + Nicotinamide adenine dinucleotide -> Glycine betaine + 2 H+ + Nicotinamide adenine dinucleotide - reduced  (cytosol)
   Genes: YP_001083961.2

4. Hydroxypyruvate reductase (NADH) (HPYRRx), EC 1.1.1.26, 1.1.1.29, 1.1.1.81
   H+ + Hydroxypyruvate + Nicotinamide adenine dinucleotide - reduced -> (R)-Glycerate + Nicotinamide adenine dinucleotide  (cytosol)
   Genes: YP_001085273.1

5. Glycerate kinase (GLYCK), EC 2.7.1.31
   ATP + (R)-Glycerate -> 3-Phospho-D-glycerate + ADP + H+  (cytosol)
   Genes: YP_001085660.1

6. Phosphoglycerate dehydrogenase (PGCD), EC 1.1.1.95
   3-Phospho-D-glycerate + Nicotinamide adenine dinucleotide -> 3-Phosphohydroxypyruvate + H+ + Nicotinamide adenine dinucleotide - reduced  (cytosol)
   Genes: YP_001086151.1

7. Phosphoserine transaminase (PSERT), EC 2.6.1.52
   3-Phosphohydroxypyruvate + L-Glutamate -> 2-Oxoglutarate + O-Phospho-L-serine  (cytosol)
   Genes: YP_001085636.2

8. DABAAT, EC 2.6.1.76
   L-2,4-Diaminobutanoate + 2-Oxoglutarate -> L-Aspartate 4-semialdehyde + L-Glutamate  (cytosol)
   Genes: YP_001085474.1

9. Homoserine dehydrogenase  NADH   irreversible (HSDxi), EC 1.1.1.3
   L-Aspartate 4-semialdehyde + H+ + Nicotinamide adenine dinucleotide - reduced -> L-Homoserine + Nicotinamide adenine dinucleotide  (cytosol)
   Genes: YP_001083316.2 or YP_001084740.1

10. Homoserine dehydrogenase (NADPH) (HSDy), EC 1.1.1.3
   L-Homoserine + Nicotinamide adenine dinucleotide phosphate <-> L-Aspartate 4-semialdehyde + H+ + Nicotinamide adenine dinucleotide phosphate - reduced  (cytosol)
   Genes: YP_001083316.2 or YP_001084740.1

11. Homoserine kinase (HSK), EC 2.7.1.39
   ATP + L-Homoserine -> ADP + H+ + O-Phospho-L-homoserine  (cytosol)
   Genes: YP_001086236.1

12. Threonine synthase (THRS), EC 4.2.3.1
   H2O + O-Phospho-L-homoserine -> Phosphate + L-Threonine  (cytosol)
   Genes: YP_001083315.2

13. L-threonine deaminase (THRD_L), EC 4.3.1.19
   L-Threonine -> 2-Oxobutanoate + Ammonium  (cytosol)
   Genes: YP_001084945.1 or YP_001085415.1 or YP_001085805.1

14. Phosphoserine phosphatase (L-serine) (PSP_L), EC 3.1.3.3
   H2O + O-Phospho-L-serine -> Phosphate + L-Serine  (cytosol)
   Genes: YP_001083472.1 or YP_001084989.1 or YP_001085516.1 or YP_001086377.1

15. Glycine hydroxymethyltransferase, reversible (GHMT2r), EC 2.1.2.1
   L-Serine + 5,6,7,8-Tetrahydrofolate <-> Glycine + H2O + 5,10-Methylenetetrahydrofolate  (cytosol)
   Genes: YP_001084099.1 or YP_001084223.1

16. Glycine oxidase (GLYO1), EC 1.4.3.19, 1.4.3.3
   Glycine + H2O + O2 -> Glyoxylate + Hydrogen peroxide + Ammonium  (cytosol)
   Genes: YP_001083939.1 or YP_001084356.1

17. L-serine deaminase (SERD_L), EC 4.3.1.15, 4.3.1.17, 4.3.1.19
   L-Serine -> Ammonium + Pyruvate  (cytosol)
   Genes: YP_001084364.1 or YP_001084945.1 or YP_001085415.1 or YP_001085805.1

18. Tryptophan synthase (indoleglycerol phosphate) (TRPS1), EC 4.2.1.20
   C'-(3-Indolyl)-glycerol 3-phosphate + L-Serine -> Glyceraldehyde 3-phosphate + H2O + L-Tryptophan  (cytosol)
   Genes: YP_001084721.2 or YP_001085878.2 or YP_001085883.1

19. Phosphoglycerate mutase (PGM), EC 5.4.2.1, 5.4.2.11, 5.4.2.12
   D-Glycerate 2-phosphate <-> 3-Phospho-D-glycerate  (cytosol)
   Genes: YP_001083307.1

20. Hydroxypyruvate reductase (NADPH) (HPYRRy), EC 1.1.1.79, 1.1.1.81
   H+ + Hydroxypyruvate + Nicotinamide adenine dinucleotide phosphate - reduced -> (R)-Glycerate + Nicotinamide adenine dinucleotide phosphate  (cytosol)
   Genes: YP_001085273.1

21. D-serine deaminase (SERD_D), EC 4.3.1.18
   D-Serine -> Ammonium + Pyruvate  (cytosol)
   Genes: YP_001084007.1

22. L-2,4-diaminobutanoate carboxy-lyase (R07650)
   L-2,4-Diaminobutanoate -> H+ + 1,3-Diaminopropane; + CO2  (cytosol)
   Genes: YP_001085473.1

23. L-allo-threonine dehydrogenase (ATHRDHr), EC 1.1.1.381
   L-Allo-threonine + Nicotinamide adenine dinucleotide phosphate -> L-2-Amino-3-oxobutanoate + H+ + Nicotinamide adenine dinucleotide phosphate - reduced  (cytosol)
   Genes: YP_001085533.1

24. L-2-amino-3-oxobutanoate decarboxylation (AOBUTDs), EC 1.1.1.381
   L-2-Amino-3-oxobutanoate + H+ -> Aminoacetone + CO2  (cytosol)
   Genes: YP_001085533.1

25. Aminoacetone:oxygen oxidoreductase(deaminating)(flavin-containing) (AACTOOR), EC 1.4.3.21, 1.4.3.4, 1.4.3.6
   Aminoacetone + H2O + O2 -> Hydrogen peroxide + Methylglyoxal + Ammonium  (cytosol)
   Genes: YP_001084883.1

Genes: YP_001083484.1, YP_001084174.1, YP_001083961.2, YP_001085474.1, YP_001084099.1, YP_001084223.1, YP_001085660.1, YP_001083939.1, YP_001084356.1, YP_001085273.1, YP_001083316.2, YP_001084740.1, YP_001086236.1, YP_001086151.1, YP_001083307.1, YP_001085636.2, YP_001083472.1, YP_001084989.1, YP_001085516.1, YP_001086377.1, YP_001084007.1, YP_001084364.1, YP_001084945.1, YP_001085415.1, YP_001085805.1, YP_001083315.2, YP_001084721.2, YP_001085878.2, YP_001085883.1, YP_001084883.1, YP_001085473.1, YP_001085533.1